alpha-Cypermethrin
KEGG compound C18715
Also called: Alphamethrin

Properties:
- Formula: C22H19Cl2NO3
- Exact mass: 415.0742
- Mol weight: 416.2972

Classification:
- Pesticides > Pesticides > Insecticides > Pyrethroid insecticides

Cross-references:
- CAS: 67375-30-8
- PubChem: 124489389
- ChEBI: 39335
